Regulon: NrdR regulon
Species: Verminephrobacter eiseniae EF01-2
Database: RegPrecise 3
Biological process: Deoxyribonucleotide biosynthesis
Effector: Deoxyribonucleotides
Regulator family: NrdR
Regulator locus tag: Veis_4247
Regulog: NrdR - Comamonadaceae
Regulator type: Transcription factor
Regulation mode: repressor
Size: 2 genes in 1 operons
Method: comparative genomics reconstruction; positions are relative to the first gene's start codon

Regulated operons:
Operon nrdA-nrdB
  Sites: ACACTACAGGTAGTGT at -147 (score 5.7); ACACCATATATAGTGT at -115 (score 5.5)
  nrdA (Veis_1496): Ribonucleotide reductase of class Ia (aerobic), alpha subunit (EC 1.17.4.1)
  nrdB (Veis_1495): Ribonucleotide reductase of class Ia (aerobic), beta subunit (EC 1.17.4.1)
